Organism: Homo sapiens
Category: Drug Action

Compounds and other labels in the diagram:
Loracarbef

Pathway: Loracarbef Drug Metabolism Action Pathway (PW144572)